Causal activity model. Organism: Danio rerio.

1. activity of myd88 [mutant phenotype: PMID 33559740]
   is causally upstream of or within defense response to bacterium [mutant phenotype: PMID 33559740]

Gene products: myd88

Model: defense response to bacterium enabled by myd88 Drer